ZDB-PUB-180805-1
Organism: Danio rerio
Type: Gene Ontology causal activity model

Activities:
1. lipopolysaccharide binding, enabled by caspb [direct assay: PMID 30076291]
   part of: defense response to bacterium [PMID 30076291]
   directly positively regulates (+) step 2 (caspb cysteine-type endopeptidase activity) [direct assay: PMID 30076291]
2. cysteine-type endopeptidase activity, enabled by caspb [direct assay: PMID 30076291]
   part of: defense response to bacterium [PMID 30076291]
   is causally upstream of or within pyroptotic inflammatory response [direct assay, mutant phenotype: PMID 30076291]

Gene products: caspb